Ortholog: flavonol 3-O-methyltransferase
KEGG ortholog K05279
EC: 2.1.1.76

## Reactions catalysed
S-Adenosyl-L-methionine + Quercetin <=> S-Adenosyl-L-homocysteine + 3-O-Methylquercetin (R02157)
S-Adenosyl-L-methionine + Kaempferol <=> S-Adenosyl-L-homocysteine + 3-Methoxyapigenin (R05035)

## Functional classification
Enzymes > 2. Transferases > 2.1  Transferring one-carbon groups > 2.1.1  Methyltransferases > 2.1.1.76  quercetin 3-O-methyltransferase

## Cross-references
GO: 0030755

## References
Gauthier A et al. Characterization of two cDNA clones which encode O-methyltransferases for the methylation of both flavonoid and phenylpropanoid compounds. Arch Biochem Biophys 351:243-9 (1998) PMID:9514654
